Pathway figure: IL-6 Cytokine Family: A Putative Target for Breast Cancer Prevention and Treatment
Paper: IL-6 Cytokine Family: A Putative Target for Breast Cancer Prevention and Treatment. Carla M. Felcher, et al. Int J Mol Sci. 2022 Feb;23(3):1809. PMC8836921, F1
Possible Homo sapiens genes, matched automatically to the figure's text: LIF, IL6, LIFR, OSM, OSMR, IL11
Possible Mus musculus genes, matched automatically to the figure's text: Lif, Il6, Osm, Osmr, Il11

Caption: IL-6 cytokine pathway activation in breast cancer cells. IL-6 is secreted by tumor and stroma cells, such as cancer associated adipocytes (CAAs), cancer associated fibroblasts (CAFs), lymphatic endothelial cells (LECs), and myeloid derived stem cells (MDSCs). IL-6 binds to either transmembrane (mIL-6R) or soluble (sIL-6R) IL-6 receptor and to gp130 inducing ‘classic signaling’ through mIL-6R or ‘trans-signaling’ through sIL-6R (A). LIF binds to transmembrane LIF receptor (mLIFR) and gp130 inducing downstream signaling. LIF binding to soluble LIF receptors (sLIFR) blocks interaction with gp130 inhibiting LIF pathway activation (B). At the surface of target cells, secreted IL-6 cytokine family members bind to their specific receptors and gp130 to activate intracellular signaling cascades (C).
